Reaction: Histidyl-Lysyl-Alanine [side 1] = Histidyl-Lysyl-Alanine [side 2]
Mass and charge balanced. Transport between compartments.
Compounds:
- Histidyl-Lysyl-Alanine (MNXM744743; biggM:hislysala), C15H27N6O4, charge 1, SMILES C[C@@H](NC(=O)[C@H](CCCC[NH3+])NC(=O)[C@H](N)CC1=CNC=N1)C(=O)O

The same reaction in each source database:
- BiGG: Histidyl-Lysyl-Alanine [model boundary] = Histidyl-Lysyl-Alanine [extracellular]

Names: Exchange of HisLysAla

Source identifiers: BiGG EX_hislysala_e
MetaNetX MNXR156833
